Atad5 (MGI:MGI:2442925)
GO-CAM causal activity model. Organism: Mus musculus.

Annotated activities:
- Atad5 acts causally upstream of or within signal transduction in response to DNA damage [mutant phenotype: PMID 15983387]
- Atad5 acts causally upstream of or within positive regulation of B cell proliferation [mutant phenotype: PMID 25404367]
- Atad5 acts causally upstream of or within intrinsic apoptotic signaling pathway in response to DNA damage by p53 class mediator [genetic interaction: PMID 15983387]
- Atad5 acts causally upstream of or within regulation of mitotic cell cycle phase transition [mutant phenotype: PMID 25404367]
- Atad5 acts causally upstream of or within intrinsic apoptotic signaling pathway in response to DNA damage [genetic interaction: PMID 15983387]
- Atad5 acts causally upstream of or within positive regulation of isotype switching to IgG isotypes [mutant phenotype: PMID 25404367]
- Atad5 acts causally upstream of or within DNA damage response [mutant phenotype: PMID 15983387]
- Atad5 acts causally upstream of or within negative regulation of intrinsic apoptotic signaling pathway in response to DNA damage [mutant phenotype: PMID 15983387]
- Atad5 acts causally upstream of or within immunoglobulin production [mutant phenotype: PMID 25404367]
- Atad5 has protein binding; input Rb1 [physical interaction: PMID 15983387]
- Atad5 has protein binding; input Rad9a [physical interaction: PMID 15983387]
Other statements:
- Atad5 (located in nucleus) [direct assay: PMID 15983387]